lissencephaly gene (lis1) in neuronal migration and development

Organism: Homo sapiens
Source: BioCarta (as imported by the Pathway Interaction Database) lis1pathway2

Outcomes:
- retrograde axon cargo transport: activators (+): LIS1/LIS1/CLIP170/dynein/dynactin
- negative regulation of microtubule depolymerization: activators (+): DCX
- negative regulation of microtubule depolymerization: activators (+): CDLC/LIS1/NUDEL

Steps (the source gives no order; links and order are inferred where one step's product is used by another), forming a cycle whose starting point here is arbitrary:

Step 1: Complex assembly
Inputs: LIS1/LIS1/CLIP170/dynein/dynactin
Outputs: dynein + dynactin + LIS1/LIS1/CLIP170
Where:
  LIS1/LIS1/CLIP170/dynein/dynactin = complex of 2 LIS1 (PAFAH1B1) {active}, CLIP170, dynein, dynactin
  dynein = any of dynein axonemal heavy polypeptide 6 (DNAH6), dynein axonemal heavy polypeptide 3 (DNAH3), dynein axonemal heavy polypeptide 5 (DNAH5), dynein axonemal heavy polypeptide 1 (DNAH1), dynein axonemal heavy polypeptide 8 (DNAH8), dynein axonemal heavy polypeptide 2 (1765)
  dynactin = any of dynactin 2 (DCTN2), dynactin 3 (DCTN3), dynactin 1 (DCTN1), dynactin 6 (DCTN6)
  LIS1/LIS1/CLIP170 = complex of 2 LIS1 (PAFAH1B1) {active}, CLIP170
Followed by: step 2, step 5

Step 2: Complex assembly
Inputs: LIS1/LIS1/CLIP170
Outputs: CLIP170 + 2 LIS1 (PAFAH1B1)
Followed by: step 3, step 4

Step 3
Inputs: LIS1 (PAFAH1B1)
Outputs: LIS1 (PAFAH1B1) {active}
Enzyme or catalyst: CK-II (CSNK2A1)
Followed by: step 11, step 4

Step 4: Complex assembly
Inputs: 2 LIS1 (PAFAH1B1) {active} + CLIP170
Outputs: LIS1/LIS1/CLIP170
Followed by: step 2, step 5

Step 5: Complex assembly
Inputs: dynein + dynactin + LIS1/LIS1/CLIP170
Outputs: LIS1/LIS1/CLIP170/dynein/dynactin
Followed by: step 1, retrograde axon cargo transport

Step 6: Complex assembly
Inputs: ApoER2 (LRP8) + REELIN (RELN) [extracellular region]
Outputs: REELIN/ApoER2
Where:
  REELIN/ApoER2 = complex of ApoER2 (LRP8), REELIN (RELN)
Followed by: step 7

Step 7
Inputs: c-ABL (ABL1)
Outputs: c-ABL (ABL1) {active}
Enzyme or catalyst: REELIN/ApoER2
Followed by: step 8

Step 8
Inputs: CDK5
Outputs: CDK5 {active}
Enzyme or catalyst: c-ABL (ABL1) {active}
Followed by: step 9

Step 9: Complex assembly
Inputs: CDK5 {active} + P35 (CDK5R1)
Outputs: P35/CDK5(+)
Where:
  P35/CDK5(+) = complex of CDK5 {active}, P35 (CDK5R1)
Followed by: step 10

Step 10
Inputs: NUDEL (NDEL1)
Outputs: NUDEL (NDEL1) {active}
Enzyme or catalyst: P35/CDK5(+)
Followed by: step 11

Step 11: Complex assembly
Inputs: NUDEL (NDEL1) {active} + LIS1 (PAFAH1B1) {active} + CDLC
Outputs: CDLC/LIS1/NUDEL
Where:
  CDLC = any of dynein cytoplasmic light polypeptide 1 pseudogene 1 (338455), dynein cytoplasmic light polypeptide 1 (DYNLL1)
  CDLC/LIS1/NUDEL = complex of NUDEL (NDEL1) {active}, LIS1 (PAFAH1B1) {active}, CDLC
Followed by: negative regulation of microtubule depolymerization

Participating genes (22): 1765, 338455, ABL1, CDK5, CDK5R1, CLIP1, CSNK2A1, DCTN1, DCTN2, DCTN3, DCTN6, DCX, DNAH1, DNAH3, DNAH5, DNAH6, DNAH8, DYNLL1, LRP8, NDEL1, PAFAH1B1, RELN